deoxynucleoside kinase (DNK, UniProt Q501D4)

Organism: Arabidopsis thaliana
EC: 2.7.1.74

Function:
Deoxynucleoside kinase is an enzyme in the cytosol that catalyzes a reaction in the pyrimidine deoxyribonucleosides salvage pathway whereby 2'-deoxycytidine is converted into dCMP.

Reactions catalysed:
Deoxycytidine + nucleoside triphosphate => dCMP + nucleoside diphosphate + Hydrogen Ion